Pathway: CTP biosynthesis via de novo pathway
Organism: Aliivibrio salmonicida (strain LFI1238) (Vibrio salmonicida (strain LFI1238))

Class: Pyrimidine metabolism

Sub-pathway: CTP from UDP
Step 2 of 2: CTP synthase, gene pyrG (VSAL_I2515), UniProt B6EKL9, EC 6.3.4.2
  UTP + L-glutamine + ATP + H2O = CTP + L-glutamate + ADP + phosphate + 2 H(+) [RHEA:26426]
  L-glutamine + H2O = L-glutamate + NH4(+) [RHEA:15889]
  UTP + NH4(+) + ATP = CTP + ADP + phosphate + 2 H(+) [RHEA:16597]
  Regulation: Allosterically activated by GTP, when glutamine is the substrate; GTP has no effect on the reaction when ammonia is the substrate. The allosteric effector GTP functions by stabilizing the protein conformation that binds the tetrahedral intermediate(s) formed during glutamine hydrolysis. Inhibited by the product CTP, via allosteric rather than competitive inhibition.
  Function: Catalyzes the ATP-dependent amination of UTP to CTP with either L-glutamine or ammonia as the source of nitrogen. Regulates intracellular CTP levels through interactions with the four ribonucleotide triphosphates.
  Evidence for the pathway: by sequence model
